EC 3.5.1.15: aspartoacylase (BRENDA) (part 1 of 2)
Reaction: N-acyl-L-aspartate + H2O = a carboxylate + L-aspartate
Class: Hydrolases > Acting on carbon-nitrogen bonds, other than peptide bonds > In linear amides
Synonyms: More, Aspartoacylase, Acylase II, Aminoacylase II, N-Acetyl-L-aspartate amidohydrolase, N-Acetylaspartate amidohydrolase, NAA acylase, N-acetyl-aspartate deacetylase, acetyl-aspartic deaminase, aspartic acid acylase, murine aspartoacylase, human ASPA, ASPA, aspartoacylase II, N-acetylaspartocylase, hASPA, aminoacylase-2, aminoacylase 2
BRENDA pathways: histidine metabolism
KEGG pathways: Alanine, aspartate and glutamate metabolism; Glyoxylate and dicarboxylate metabolism; Histidine metabolism
MetaCyc pathways: S-(2-succinyl)-L-cysteine degradation

Protein in Homo sapiens: human [Kaul 1991, Namboodiri 2000, Baslow 1999, Barash 1991]; studied in [Le Coq 2006, Herga 2006, Klugmann 2005, Di Pietro 2008, Baslow 2009, Durmaz 2012, Zano 2011]; ASPA (P45381) [Le Coq 2008, Hershfield 2007, Bitto 2007, Zhang 2012, Zhang 2010, Kots 2017, Kots 2019a, Khrenova 2017, George Priya Doss 2017, Kots 2018, Kots 2019b]; ASPA (P45381) (gene ASPA) [Wang 2014, Wijayasinghe 2014]; ASPA (P45381) (gene acy2 or ASPA) [Poddar 2014]
Reaction and mechanism in Homo sapiens: N-acyl-L-aspartate + H2O = a carboxylate + L-aspartate (reaction mechanism involving Glu178, molecular modeling) [Herga 2006]
Natural substrates and products in Homo sapiens: N-acetyl-L-aspartic acid + H2O -> acetate + aspartic acid [Kaul 1991, Namboodiri 2000, Baslow 1999, Barash 1991]; N-acetylaspartic acid + H2O -> L-asparatate + acetate (enzyme mutations cause the Canavan disease) [Le Coq 2006]; N-acetylaspartic acid + H2O -> L-asparatate + acetate (enzyme deficiency causes the Canavan disease, an autosomal-recessive neurodegenerative disorder) [Herga 2006]; N-acetylaspartate + H2O -> L-aspartate + acetate (aspartocylase deficiency results in elevated levels of substrate, brain edema and dysmyelination) [Klugmann 2005]; N-acetyl-L-aspartate + H2O -> L-aspartate + acetate (malfunction of the enzyme causes Canavan disease) [Le Coq 2008]; N-acetyl-L-aspartate + H2O -> aspartate + acetate (enzyme mutations cause the Canavan disease) [Hershfield 2007]; N-acetylaspartate + H2O -> aspartate + acetate [Di Pietro 2008]; N-acetyl-L-aspartate + H2O -> aspartate + acetate (deficiency in enzyme activity leads to spongiform degeneration of the white matter of the brain and is the established cause of Canavan disease) [Bitto 2007]; N-acetyl-L-aspartate + H2O -> L-aspartate + acetate [Durmaz 2012]; N-acetylaspartate + H2O -> acetate + L-aspartate [Wang 2014]; N-acetyl-L-aspartate + H2O -> acetate + L-aspartate [Kots 2017, Khrenova 2017, George Priya Doss 2017]; N-acetyl-L-aspartate + H2O -> acetate + L-aspartate (the enzyme hydrolyzes one of the most abundant amino acid derivatives in the brain, N-acetyl-aspartate) [Kots 2019a]; N-acetyl-L-aspartate + H2O -> acetate + L-aspartate (aspartoacylase is a key enzyme in the human central nervous system. N-Acetyl-L-aspartate is a precursor for the synthesis of the dipeptide N-acetylaspartyl-glutamate, which participates in the neuromodulation of metabotropic and NMDA receptors (NMDA is N-methyl-D-aspartate), regulates the intracellular pressure in neurons and is involved in the energy generation from glutamate anions in neuronal mitochondria. N-Acetyl-L-aspartate is a source of acetyl groups for the construction of myelin sheath in the brain. Therefore, maintenance of the N-acetyl-L-aspartate level ensures proper development and functions of white matter) [Kots 2019b]
Substrates and products in Homo sapiens: N-acyl L-aspartic acid + H2O -> acetate + L-aspartate [Kaul 1991, Namboodiri 2000, Baslow 1999, Barash 1991]; N-acetylasparagine + H2O -> acetate + aspartate + NH3 (10% of the activity towards N-acetylaspartate; product: product is aspartate, not asparagine, indicating the enzyme catalyzes deacetylation as well as hydrolysis of the beta acid amide) [Namboodiri 2000]; N-acetylaspartic acid + H2O -> L-asparatate + acetate [Le Coq 2006, Herga 2006]; N-trifluoroacetyl-L-aspartate + H2O -> L-aspartate + trifluoroacetate [Le Coq 2006]; N-acetyl-L-aspartate + H2O => L-aspartate + acetate [Zhang 2012, Zhang 2010]; N-acetyl-L-aspartate + H2O -> L-aspartate + acetate [Zano 2011]; N-acetyl-L-aspartate + H2O -> acetate + L-aspartate [Kots 2019a, Kots 2018, Kots 2019b]; N-chloroacetyl-L-aspartate + H2O -> chloroacetate + L-aspartate [Kots 2019b]; N-dichloroacetyl-L-aspartate + H2O -> dichloroacetate + L-aspartate [Kots 2019b]; N-formyl-L-aspartate + H2O -> formate + L-aspartate [Kots 2019b]; N-trifluoroacetyl-L-aspartate + H2O -> trifluoroacetate + L-aspartate [Kots 2019b]
Metals and ions in Homo sapiens: Zn2+ (required for activity, spectroscopical determination of metal content, the enzyme contains about 1 Zn2+ per enzyme subunit) [Le Coq 2006]; Zn2+ (metallopeptidase, the enzyme contains the conserved H21XXE24(91aa)H116 motif, ligand binding by His21, Glu24, and His116, molecular modeling) [Herga 2006]; Zn2+ (one zinc ion per monomer) [Le Coq 2008]; Zn2+ (two zinc ions per enzyme subunit) [Hershfield 2007]; Zn2+ (essential for activity) [Di Pietro 2008]; Zn2+ (necessary for activity, coordinated by residues His-21, Glu-24, and His-116 and a phosphate) [Bitto 2007]; Zn2+ (the enzyme binds one zinc ion per monomer) [Zhang 2012]; Zn2+ (contains zinc) [Zhang 2010]; Zn2+ (Zn2+-dependent enzyme) [Kots 2019a]; Zn2+ (zinc-dependent enzyme) [George Priya Doss 2017]; Zn2+ (zinc-dependent enzyme. Zn2+ coordination region: His21, Glu24 and His116) [Kots 2019b]
Activators (+) in Homo sapiens: N-acetylaspartate (N-acetylaspartate acts as activator at low concentrations, substrate at moderate concentrations, and inhibitor at high concentrations) [Khrenova 2017]
Inhibitors (-) in Homo sapiens: N-acetylaspartic acid (substrate inhibition at concentration above 0.2 mM) [Le Coq 2006]; N-phosphonomethyl-L-aspartate [Le Coq 2008]; diisopropyl fluorophosphate [Hershfield 2007]; methylphosphonamidate [Zhang 2012]; N-acetyl-aspartate (decrease of the reaction rate at high substrate concentrations. Binding of N-acetyl-aspartate to the allosteric site induces significant rigidity to the protein loops with the amino acid side chains forming gates to the enzyme active site) [Kots 2017]; N-acetyl-L-aspartate (at low N-acetyl-L-aspartate concentrations, sigmoidal shape of kinetic curve is observed, followed by typicalrate growth of the enzyme-catalyzed reaction, whereas at high concentrations of N-acetyl-L-aspartate self-inhibition takes place. N-Acetylaspartate acts as activator at low concentrations, substrate at moderate concentrations, and inhibitor at high concentrations) [Khrenova 2017]; N-acetyl-L-aspartate (substrate inhibition at high concentration) [Kots 2019b]
Ki in Homo sapiens: 0.3 mM for N-phosphonomethyl-L-aspartate [Le Coq 2008]
KM in Homo sapiens: 1.8-2 mM for N-acyl-L-aspartic acid [Barash 1991]; the enzyme shows sigmoidal behaviour and cooperative substrate bindng at low substrate concentration of 0.05-0.2 mM [Le Coq 2006]; 0.12 mM for N-acetylaspartic acid (pH 7.2, recombinant Pichia pastoris-expressed enzyme) [Le Coq 2006]; 0.15 mM for N-trifluoroacetylaspartic acid (pH 7.2, recombinant Pichia pastoris-expressed enzyme) [Le Coq 2006]; 0.21 mM for N-trifluoroacetylaspartic acid (pH 7.2, recombinant Escherichia coli-expressed enzyme) [Le Coq 2006]; 0.36 mM for N-acetylaspartic acid (pH 7.2, recombinant Escherichia coli-expressed enzyme) [Le Coq 2006]; 0.2 mM for N-acetylaspartic acid (pH 7.4, 37°C, recombinant wild-type enzyme) [Herga 2006]; 0.22 mM for N-acetylaspartic acid (pH 7.4, 37°C, recombinant mutant E178D) [Herga 2006]; 0.163 mM for N-acetylaspartate [Di Pietro 2008]; 0.21 mM for N-trifluoroacetyl-L-aspartate (pH and temperature not specified in the publication) [Kots 2019b]; 0.23 mM for N-dichloroacetyl-L-aspartate (pH and temperature not specified in the publication) [Kots 2019b]; 0.36 mM for N-acetyl-L-aspartate (pH and temperature not specified in the publication) [Kots 2019b]; 0.59 mM for N-Chloroacetyl-L-aspartate (pH and temperature not specified in the publication) [Kots 2019b]; 0.95 mM for N-formyl-L-aspartate (pH and temperature not specified in the publication) [Kots 2019b]
kcat in Homo sapiens: 0.083 s-1 for N-acetylaspartic acid (pH 7.2, recombinant Escherichia coli-expressed enzyme) [Le Coq 2006]; 1.2 s-1 for N-trifluoroacetylaspartic acid (pH 7.2, recombinant Escherichia coli-expressed enzyme) [Le Coq 2006]; 12.7 s-1 for N-acetylaspartic acid (pH 7.2, recombinant Pichia pastoris-expressed enzyme) [Le Coq 2006]; 116 s-1 for N-trifluoroacetylaspartic acid (pH 7.2, recombinant Pichia pastoris-expressed enzyme) [Le Coq 2006]; 0.52 s-1 for N-acetylaspartic acid (pH 7.4, 37°C, recombinant wild-type enzyme) [Herga 2006]; 1.48 s-1 for N-acetylaspartic acid (pH 7.4, 37°C, recombinant mutant E178D) [Herga 2006]; 14.22 s-1 for N-acetylaspartic acid (pH 7.4, 37°C, recombinant wild-type enzyme) [Herga 2006]; 37.5 s-1 for N-acetylaspartate [Di Pietro 2008]; 0.083 s-1 for N-acetyl-L-aspartate (pH and temperature not specified in the publication) [Kots 2019b]; 0.25 s-1 for N-formyl-L-aspartate (pH and temperature not specified in the publication) [Kots 2019b]; 0.62 s-1 for N-Chloroacetyl-L-aspartate (pH and temperature not specified in the publication) [Kots 2019b]; 0.77 s-1 for N-dichloroacetyl-L-aspartate (pH and temperature not specified in the publication) [Kots 2019b]; 1.2 s-1 for N-trifluoroacetyl-L-aspartate (pH and temperature not specified in the publication) [Kots 2019b]
kcat/KM in Homo sapiens: 0.23 mM-1 s-1 for N-acetyl-L-aspartate (pH and temperature not specified in the publication) [Kots 2019b]; 0.26 mM-1 s-1 for N-formyl-L-aspartate (pH and temperature not specified in the publication) [Kots 2019b]; 1 mM-1 s-1 for N-Chloroacetyl-L-aspartate (pH and temperature not specified in the publication) [Kots 2019b]; 3.4 mM-1 s-1 for N-dichloroacetyl-L-aspartate (pH and temperature not specified in the publication) [Kots 2019b]; 5.8 mM-1 s-1 for N-trifluoroacetyl-L-aspartate (pH and temperature not specified in the publication) [Kots 2019b]
Specific activity in Homo sapiens: 300 µmol/min/mg (purified recombinant mutant E178D) [Herga 2006]; 1557 µmol/min/mg (purified recombinant wild-type enzyme) [Herga 2006]; 57 µmol/min/mg (recombinant enzyme expressed from Escherichia coli, pH and temperature not specified in the publication) [Wang 2014]
Function in Homo sapiens: malfunction (the defect of aspartoacylase is the cause of Canavan disease) [Zhang 2012]; malfunction (defects in the ASPA gene that codes for aspartoacylase causes a dramatic elevation in N-acetyl-L-aspartate1 levels, depletion of brain acetate, and leads to demyelination in neuronal cellsenzyme deficiency lead to a loss of activity and the symptoms of a fatal neurological disorder called Canavan disease) [Wang 2014]; homology modeling of the N117Q human aspartoacylase mutant using the native structure, PDB ID 2O53, as the template [Wang 2014]; physiological function (aspartoacylase catalyzes the selective breakdown of N-acetyl-L-aspartate to release acetate in the brain. The acetate provides the building blocks required for fatty acid biosynthesis) [Wang 2014]; malfunction mutations in the ASPA gene cause the Canavan disease, a fatal, childhood neurological disorder leading to catalytic deficiencies in the aspartoacylase (ASPA) enzyme and impaired N-acetyl-l-aspartic acid metabolism in the brain. The mutant enzymes each have overall structures similar to that of the wild-type ASPA enzyme, but with varying degrees of alterations that offer explanations for the respective loss of catalytic activity [Wijayasinghe 2014]; malfunction (mutations in the ASPA gene cause the Canavan disease, a fatal, childhood neurological disorder leading to catalytic deficiencies in the aspartoacylase enzyme and impaired N-acetyl-L-aspartic acid metabolism in the brain. Enzyme replacement therapy can potentially be used to overcome these defects if a stable enzyme form that can gain access to the appropriate neural cells can be produced. Achieving the proper cellular targeting requires a modified form of aspartoacylase that can traverse the blood-brain barrier) [Poddar 2014]; malfunction (mutations in the ASPA gene are associated with the development of Canavan disease (CD), leading to the deficiency of ASPA activity. Patients with CD are characterized by degeneration of the white matter of the brain) [George Priya Doss 2017]; malfunction (catalytic deficiency of aspartoacylase is associated with several neurodegenerative disorders. The Canavan disease occurs most frequently in Ashkenazi Jews, with more than 96% of cases being associated with two point mutations: Glu285Ala and Tyr231X. The Canavan disease in other ethnic groups is associated with a more diverse range of mutations, the Ala305Glu replacement being the most frequent) [Kots 2019b]; physiological function (aspartoacylase is a key enzyme in the human central nervous system) [Kots 2019b]
Localisation in Homo sapiens: cytosol [Barash 1991, Klugmann 2005]
Source tissue in Homo sapiens: brain [Kaul 1991, Namboodiri 2000, Baslow 1999, Le Coq 2006, Herga 2006, Le Coq 2008, Di Pietro 2008, Bitto 2007, Zhang 2012, Zhang 2010, Wang 2014, Wijayasinghe 2014, Poddar 2014, George Priya Doss 2017]; skin fibroblast [Kaul 1991]; fibroblast [Barash 1991]; neuron [Klugmann 2005]; fetus [Durmaz 2012]; neuronal cell [Wang 2014]
Post-translational modification in Homo sapiens: glycoprotein (carbohydrate determination by mass spectrometry, overview, the N-glycosylation site is N117) [Le Coq 2006]; glycoprotein (presence of a glycan at Asn117 that plays an essential role in the stability and catalytic activity of mammalian aspartoacylase. Although recombinantly-expressed human aspartoacylase is not glycosylated, mass spectrometric analysis, overview. The recombinant enzyme is still fully functional and stable, even when produced from a bacterial expression system) [Wang 2014]
Variants in Homo sapiens: N117Q (site-directed mutagenesis, the mutant enzyme is less stable than the wild-type enzyme, while it shows similar catalytic properties and substrate specificity) [Le Coq 2006]; E178D (site-directed mutagenesis, the mutant shows reduced catalytic activity compared to the wild-type enzyme) [Herga 2006]; E178Q (site-directed mutagenesis, inactive mutant) [Herga 2006]; E24A (site-directed mutagenesis, inactive mutant) [Herga 2006]; H116A (site-directed mutagenesis, inactive mutant) [Herga 2006]; H21A (site-directed mutagenesis, inactive mutant) [Herga 2006]; E178D (10% activity of native enzyme) [Le Coq 2008]; E24A (no detectable activity) [Le Coq 2008]; E24D (no detectable activity) [Le Coq 2008]; E24G (no protein expression) [Le Coq 2008]; H116A (no detectable activity) [Le Coq 2008]; H21A (no detectable activity) [Le Coq 2008]; A305E (Canavan disease mutation, undetectable enzyme activity) [Hershfield 2007]; A57T (Canavan disease mutation, undetectable enzyme activity) [Hershfield 2007]; C152W (Canavan disease mutation, undetectable enzyme activity) [Hershfield 2007]; D249V (Canavan disease mutation, undetectable enzyme activity) [Hershfield 2007]; D68A (Canavan disease mutation, undetectable enzyme activity) [Hershfield 2007]; E178A (undetectable ASPA activity) [Hershfield 2007]; E214X (Canavan disease mutation, undetectable enzyme activity) [Hershfield 2007]; E24D (putative zinc ion binding sites, undetectable ASPA activity) [Hershfield 2007]; E24G (Canavan disease mutation, undetectable enzyme activity) [Hershfield 2007]; E24G (putative zinc ion binding sites, undetectable ASPA activity) [Hershfield 2007]; E285A (Canavan disease mutation, undetectable enzyme activity) [Hershfield 2007]; F295S (Canavan disease mutation, undetectable enzyme activity) [Hershfield 2007]; G274R (Canavan disease mutation, undetectable enzyme activity) [Hershfield 2007]; H116G (putative zinc ion binding sites, undetectable ASPA activity) [Hershfield 2007]; H21G (putative zinc ion binding sites, undetectable ASPA activity) [Hershfield 2007]; H21P (Canavan disease mutation, undetectable enzyme activity) [Hershfield 2007]; I143T (Canavan disease mutation, undetectable enzyme activity) [Hershfield 2007]; K213E (Canavan disease mutation, undetectable enzyme activity) [Hershfield 2007]; M195R (Canavan disease mutation, undetectable enzyme activity) [Hershfield 2007]; P183H (Canavan disease mutation, undetectable enzyme activity) [Hershfield 2007]; R63N (undetectable ASPA activity) [Hershfield 2007]
Variants in Homo sapiens: R71N (undetectable ASPA activity) [Hershfield 2007]; I226T (mutant shows no catalytic activity, mutation may be responsible in homozygosis for the phenotype corresponding to Canavan disease.) [Di Pietro 2008]; Canavan disease is a rare recessive genetic neurodegenerative brain disorder that is associated with many different mutations in the gene encoding aspartoacylase [Baslow 2009]; R63N (the mutation results in undetectable activity) [Zhang 2012]; Y88X (the mutation is associated with Canavan disease) [Durmaz 2012]; N117Q (homology modeling of the N117Q human aspartoacylase mutant using the native structure, PDB ID 2O53, as the template) [Wang 2014]; E285A a naturally occuring missense mutation associated with the Canavan disease, the mutant shows loss of hydrogen bonding interactions with the carboxylate side chain of Glu285, which disturbs the active site architecture leading to altered substrate binding and lower catalytic activity [Wijayasinghe 2014]; F295S a naturally occuring missense mutation associated with the Canavan disease, the mutant shows loss of van der Waals contacts [Wijayasinghe 2014]; K213E a naturally occuring missense mutation associated with a mild phenotype of Canavan disease, a nonconservative mutant, has minimal structural differences compared to the wild-type enzyme [Wijayasinghe 2014]; Y231C a naturally occuring missense mutation associated with the Canavan disease, the mutant shows loss of hydrophobic and hydrogen bonding interactions. The mutation leads to a local collapse of the hydrophobic core structure in the carboxyl-terminal domain, contributing to a decrease in protein stability [Wijayasinghe 2014]; synthesis of PEGylated enzyme by treatment of enzyme samples with amethoxy-PEG reagent containing terminal activating aldehyde or ester groups attached with a carboxymethyl linker, purification of the protein-PEG conjugates by anion exchange chromatography, labeling with a covalently attached fluorescent tag, method optimization, overview [Poddar 2014]; F295S (the decreased availability of the active site for substrate molecules in the mutated enzymes explains their diminishing activity observed in clinical experiments. The variant is associated with the mild or variable form of Canavan disease) [Kots 2019a]; Y231C (the decreased availability of the active site for substrate molecules in the mutated enzymes explains their diminishing activity observed in clinical experiments. The variant is associated with the mild or variable form of Canavan disease) [Kots 2019a]
Variants in Homo sapiens: E285A (the pathogenicity, stability, conservation, change in structural pattern, influence of the mutations on substrate binding of the crystallized mutations (K213E, Y231C, E285A, F295S, I143V and V186D) is compared. Of the crystallized mutations, the mutant E285A is found to be highly conserved as well as affecting the substrate binding with lesser number of overall hydrogen bonds) [George Priya Doss 2017]; F295S (the pathogenicity, stability, conservation, change in structural pattern, influence of the mutations on substrate binding of the crystallized mutations (K213E, Y231C, E285A, F295S, I143V and V186D) is compared) [George Priya Doss 2017]; I143V (the pathogenicity, stability, conservation, change in structural pattern, influence of the mutations on substrate binding of the crystallized mutations (K213E, Y231C, E285A, F295S, I143V and V186D) is compared. The binding affinity to the substrate, hydrogen bond interactions and metal interactions are found to be highly disturbed due to the mutant V186D than the mutant I143V) [George Priya Doss 2017]; I143V/V186D (patients with severe form of Canavan disease (CD) have both missense mutations in the ASPA: c.427 A > G; p. I143V and c.557 T > A; p. V186D. Patient 1 harbors both mutations (p.I143V and p.V186D) in a heterozygous form together with four other mutations, and patient 2 has both mutations in homozygous form) [George Priya Doss 2017]; K213E (the pathogenicity, stability, conservation, change in structural pattern, influence of the mutations on substrate binding of the crystallized mutations (K213E, Y231C, E285A, F295S, I143V and V186D) is compared. The mutant K213E is found to be least conserved, and the substrate binding affinity is found to be minimal) [George Priya Doss 2017]; V186D (the pathogenicity, stability, conservation, change in structural pattern, influence of the mutations on substrate binding of the crystallized mutations (K213E, Y231C, E285A, F295S, I143V and V186D) is compared. The binding affinity to the substrate, hydrogen bond interactions and metal interactions are found to be highly disturbed due to the mutant V186D than the mutant I143V. The mutant V186D can be more pathogenic than the mutant I143V) [George Priya Doss 2017]; Y231C (the pathogenicity, stability, conservation, change in structural pattern, influence of the mutations on substrate binding of the crystallized mutations (K213E, Y231C, E285A, F295S, I143V and V186D) is compared) [George Priya Doss 2017]
Variants in Homo sapiens: K213E (the point mutation does not affect the catalytic function of the enzyme) [Kots 2018]; A305E (10% activity compared to native enzyme form, mutation responsible for the Canavan disease) [Kots 2019b]; C152R (0.5% activity compared to native enzyme form, the stabilities against denaturation induced by heating and by a 1 M urea solution (conformational stability) are considerably lower for the mutant than for native form of the enzyme, mutation responsible for the Canavan disease) [Kots 2019b]; C152W (1% activity compared to native enzyme form, the stabilities against denaturation induced by heating and by a 1 M urea solution (conformational stability) are considerably lower for the mutant than for native form of the enzyme, mutation responsible for the Canavan disease) [Kots 2019b]; E285A (0.3% activity compared to native enzyme form, the stabilities against denaturation induced by heating and by a 1 M urea solution (conformational stability) are considerably lower for the mutant than for native form of the enzyme, mutation responsible for the Canavan disease) [Kots 2019b]; E285A/P181T (32% activity compared to native enzyme form, the stabilities against denaturation induced by heating and by a 1 M urea solution (conformational stability) are considerably lower for the mutant than for native form of the enzyme, mutation responsible for the Canavan disease) [Kots 2019b]; F295S (10% activity compared to native enzyme form, the stabilities against denaturation induced by heating and by a 1 M urea solution (conformational stability) are considerably lower for the mutant than for native form of the enzyme, mutation responsible for the Canavan disease) [Kots 2019b]; R71H (11% activity compared to native enzyme form, the stabilities against denaturation induced by heating and by a 1 M urea solution (conformational stability) are considerably lower for the mutant than for native form of the enzyme, mutation responsible for the Canavan disease) [Kots 2019b]; Y231C (24% activity compared to native enzyme form, the stabilities against denaturation induced by heating and by a 1 M urea solution (conformational stability) are considerably lower for the mutant than for native form of the enzyme, mutation responsible for the Canavan disease) [Kots 2019b]
Subunits in Homo sapiens: dimer (2 * 36000, recombinant enzyme, SDS-PAGE) [Le Coq 2006]; quarternary structure, dynamic light scattering [Le Coq 2006]; x * 36000, recombinant enzyme, SDS-PAGE [Herga 2006]; the enzyme belongs to the carboxypeptidase metalloprotein family with the conserved H21XXE24(91aa)H116 motif [Herga 2006]; homodimer (extensive contact surface area between the two subunits) [Le Coq 2008]; homodimer [Di Pietro 2008, Bitto 2007, Kots 2019b]; x * 35000, SDS-PAGE [Zano 2011]
Molecular weight in Homo sapiens: 36000 Da (2 * 36000, recombinant enzyme, SDS-PAGE) [Le Coq 2006]; 73000 Da (dynamic light scattering study) [Le Coq 2006]; 36000 Da (x * 36000, recombinant enzyme, SDS-PAGE) [Herga 2006]; 37000 Da (determined by SDS-PAGE) [Klugmann 2005]; 36000 Da [Di Pietro 2008]; 35000 Da (x * 35000, SDS-PAGE) [Zano 2011]
pH optimum in Homo sapiens: 8.5 [Barash 1991]; 7.2 (assay at) [Le Coq 2006]; 7.4 (assay at) [Herga 2006]
Temperature optimum in Homo sapiens: 37 °C (assay at) [Herga 2006]
Stability in Homo sapiens: the Escherichia coli-expressed enzyme form is quite unstable, losing a significant fraction of its catalytic activity within 24 h [Le Coq 2006]; PEGylated forms of aspartoacylase (modified with PEG of 2 kDa, 5 kDa, 10 kDa, 20 kDa or 40 kDa) show similar activities to that of the native enzyme. The activity of PEGylated enzyme samples is monitored for 72 hours without observing a substantial loss in activity [Zano 2011]
Storage in Homo sapiens: -70°C, kept for up to 4 weeks without loss of activity [Barash 1991]; 4°C, purified wild-type enzyme, expressed [Le Coq 2006]; the purified enzyme expressed in Pichia pastoris is significantly more stable than the Escherichia coli-expressed enzyme, losing less than 10% of its catalytic activity after 2 weeks when stored under conditions where the Escherichia coli-expressed enzyme becomes completely inactivated within 24 h, the Pichia pastoris-expressed enzyme shows sensitivity to oxidation over time and will precipitate if not kept under the proper reducing conditions [Le Coq 2006]
Oxidation stability in Homo sapiens: the Pichia pastoris-expressed enzyme shows sensitivity to oxidation over time and will precipitate if not kept under the proper reducing conditions, addition of 1 mM DTT reverses the precipitated state of the enzyme with no significant loss of activity [Le Coq 2006]
Crystal structure in Homo sapiens: crystallization in complex with inhibitor N-phosphonomethyl-L-aspartate, crystallization conditions: 50 mM sodium citrate (pH 6.0), 300 mM K2HPO4, and 15-19% polyethylene glycol 3350 [Le Coq 2008]; 2.8 angstrom resolution [Di Pietro 2008]; resolution 2.8 Angstrom [Bitto 2007]
Cloning in Homo sapiens: hASPA gene cloned and overexpressed in bacteria [Namboodiri 2000]; gene for the production of aspartoacylase is located on chromosome 17 [Baslow 1999]; stable expression of wild-type and mutant enzyme in Pichia pastoris, expression in Escherichia coli strain XL10 primarily in inclusion bodies, while the expression yields are lower in Pichia pastoris than in Escherichia coli, the purified enzyme is significantly more stable, the enzyme form has the same substrate specificity but is 150fold more active than the Escherichia coli-expressed enzyme [Le Coq 2006]; expression of wild-type and mutant enzymes as GST-fusion proteins in Escherichia coli strain BL21(DE3) [Herga 2006]; expression in Escherichia coli [Le Coq 2008, Di Pietro 2008, Bitto 2007]; expressed in Pichia pastoris [Zano 2011]; gene acy2 or ASPA, recombinant expression of His-tagged enzyme in Pichia pastoris strain KM71H and in Escherichia coli. Recombinantly-expressed human aspartoacylase is not glycosylated, but is still fully functional and stable even when produced from a bacterial expression system [Wang 2014]; gene acy2, recombinant expressionin Pichia pastoris strain KM71H [Poddar 2014]
Purification in Homo sapiens: recombinant enzyme, overexpressed in bacteria [Namboodiri 2000]; recombinant enzyme by metal affinity chromatography, dialysis, and anion exchange chromatography [Le Coq 2006]; recombinant wild-type and mutant GST-fusion enzymes from Escherichia coli strain BL21(DE3) by glutathione affinity chromatography [Herga 2006]; anion exchange chromatography followed by size exclusion chromatography [Le Coq 2008]; One-step nickel-affinity chromatography [Hershfield 2007]; affinity chromatography [Di Pietro 2008]; nickel Sepharose column chromatography and Source 15Q column chromatography [Zano 2011]; recombinant His-tagged enzyme from Pichia pastoris strain KM71H by nickel affinity chromatography, dialysis, and anion exchange chromatography [Wang 2014]
Renaturation in Homo sapiens: the Pichia pastoris-expressed wild-type enzyme shows sensitivity to oxidation over time and will precipitate if not kept under the proper reducing conditions, addition of 1 mM DTT reverses the precipitated state of the enzyme with no significant loss of activity [Le Coq 2006]
Application in Homo sapiens: medicine (diagnosis of Canavan disease, an autosomal recessive neurodegenerative disorder characterized by aspartoacylase deficiency, technique for prenatal diagnosis) [Kaul 1991, Namboodiri 2000, Baslow 1999, Barash 1991]; medicine (mutations in the aspartoacylase aspA gene are implicated as the cause of Canavan Disease) [Zano 2011]; pharmacology (the enzyme is the taget for treatment of Canavan disease, enzyme replacement therapy can potentially be used to overcome these defects if a stable enzyme form that can gain access to the appropriate neural cells can be produced. PEGylated form of aspartoacylase are able to traverse the blood-brain barrier and show dramatic enhancement in brain tissue access and distribution, overview. Examination of the effect of enzyme administration on the immunological response) [Poddar 2014]
Names used in Homo sapiens: human ASPA [Namboodiri 2000]; ASPA [Herga 2006, Hershfield 2007, Bitto 2007, Zhang 2012, Durmaz 2012, Zhang 2010, Zano 2011, Wang 2014, Wijayasinghe 2014, Poddar 2014, George Priya Doss 2017]; the enzyme belongs to the carboxypeptidase metalloprotein family [Herga 2006]; Aspartoacylase [Klugmann 2005, Le Coq 2008, Hershfield 2007, Bitto 2007, Baslow 2009]; hASPA [Di Pietro 2008]; N-acetylaspartocylase [Di Pietro 2008]; aminoacylase 2 [Bitto 2007]

References:
[Kaul 1991] Kaul, R.; Casanova, J.; Johnson, A.B.; Tang, P.; Matalon, R. Purification, characterization, and localization of aspartoacylase from bovine brain (1991), J. Neurochem., 56, 129-135.
[Namboodiri 2000] Namboodiri, M.A.A.; Corigliano-Murphy, A.; Jiang, G.; Rollag, M.; Provencio, I. Murine aspartoacylase: cloning, expression and comparison with the human enzyme (2000), Mol. Brain Res., 77, 285-289.
[Baslow 1999] Baslow, M.H.; Suckow, R.F.; Sapirstein, V.; Hungund, B.L. Expression of aspartoacylase activity in cultured rat macroglial cells is limited to oligodendrocytes (1999), J. Mol. Neurosci., 13, 47-53.
[Barash 1991] Barash, V.; Flhor, D.; Morag, B.; Boneh, A.; Elpeleg, O.N.; Gilon, C. A radiometric assay for aspartoacylase activity in human fibroblasts: application for the diagnosis of canavan's disease (1991), Clin. Chim. Acta, 201, 175-182.
[Le Coq 2006] Le Coq, J.; An, H.J.; Lebrilla, C.; Viola, R.E. Characterization of human aspartoacylase: the brain enzyme responsible for Canavan disease (2006), Biochemistry, 45, 5878-5884.
[Herga 2006] Herga, S.; Berrin, J.G.; Perrier, J.; Puigserver, A.; Giardina, T. Identification of the zinc binding ligands and the catalytic residue in human aspartoacylase, an enzyme involved in Canavan disease (2006), FEBS Lett., 580, 5899-5904.
[Klugmann 2005] Klugmann, M.; Leichtlein, C.B.; Symes, C.W.; Serikawa, T.; Young, D.; During, M.J. Restoration of aspartoacylase activity in CNS neurons does not ameliorate motor deficits and demyelination in a model of Canavan disease (2005), Mol. Ther., 11, 745-753.
[Le Coq 2008] Le Coq, J.; Pavlovsky, A.; Malik, R.; Sanishvili, R.; Xu, C.; Viola, R.E. Examination of the mechanism of human brain aspartoacylase through the binding of an intermediate analogue (2008), Biochemistry, 47, 3484-3492.
[Hershfield 2007] Hershfield, J.R.; Pattabiraman, N.; Madhavarao, C.N.; Namboodiri, M.A. Mutational analysis of aspartoacylase: implications for Canavan disease (2007), Brain Res., 1148, 1-14.
[Di Pietro 2008] Di Pietro, V.; Gambacurta, A.; Amorini, A.M.; Finocchiaro, A.; DUrso, S.; Ceccarelli, L.; Tavazzi, B.; Giardina, B.; Lazzarino, G. A new T677C mutation of the aspartoacylase gene encodes for a protein with no enzymatic activity (2008), Clin. Biochem., 41, 611-615.
[Bitto 2007] Bitto, E.; Bingman, C.A.; Wesenberg, G.E.; McCoy, J.G.; Phillips, G.N. Structure of aspartoacylase, the brain enzyme impaired in Canavan disease (2007), Proc. Natl. Acad. Sci. USA, 104, 456-461.
[Baslow 2009] Baslow, M.H.; Guilfoyle, D.N. Are Astrocytes the Missing Link Between Lack of Brain Aspartoacylase Activity and the Spongiform Leukodystrophy in Canavan Disease? (2009), Neurochem. Res., 34, 1523-1534.
[Zhang 2012] Zhang, C.; Liu, X.; Xue, Y. A general acid-general base reaction mechanism for human brain aspartoacylase: A QM/MM study (2012), Comput. Theoret. Chem., 980, 85-91.
[Durmaz 2012] Durmaz, A.A.; Akin, H.; Onay, H.; Vahabi, A.; Ozkinay, F. A novel aspartoacylase (ASPA) gene mutation in Canavan disease (2012), Fetal. Pediatr. Pathol., 31, 236-239.
[Zhang 2010] Zhang, C.H.; Gao, J.Y.; Chen, Z.Q.; Xue, Y. Molecular dynamics and density functional theory studies of substrate binding and catalysis of human brain aspartoacylase (2010), J. Mol. Graph. Model., 28, 799-806.
[Zano 2011] Zano, S.; Malik, R.; Szucs, S.; Matalon, R.; Viola, R.E. Modification of aspartoacylase for potential use in enzyme replacement therapy for the treatment of Canavan disease (2011), Mol. Genet. Metab., 102, 176-180.
[Wang 2014] Wang, Q.; Viola, R.E. Reexamination of aspartoacylase: is this human enzyme really a glycoprotein? (2014), Arch. Biochem. Biophys., 548, 66-73.
[Wijayasinghe 2014] Wijayasinghe, Y.S.; Pavlovsky, A.G.; Viola, R.E. Aspartoacylase catalytic deficiency as the cause of Canavan disease: a structural perspective (2014), Biochemistry, 53, 4970-4978.
[Poddar 2014] Poddar, N.K.; Zano, S.; Natarajan, R.; Yamamoto, B.; Viola, R.E. Enhanced brain distribution of modified aspartoacylase (2014), Mol. Genet. Metab., 113, 219-224.
[Kots 2017] Kots, E.D.; Lushchekina, S.V.; Varfolomeev, S.D.; Nemukhin, A.V. Role of protein dimeric interface in allosteric inhibition of N-acetyl-aspartate hydrolysis by human aspartoacylase (2017), J. Chem. Inf. Model., 57, 1999-2008 .
[Kots 2019a] Kots, E.D.; Khrenova, M.G.; Nemukhin, A.V. Allosteric control of N-acetyl-aspartate hydrolysis by the Y231C and F295S mutants of human aspartoacylase (2019), J. Chem. Inf. Model., 59, 2299-2308 .
[Khrenova 2017] Khrenova, M.G.; Kots, E.D.; Varfolomeev, S.D.; Lushchekina, S.V.; Nemukhin, A.V. Three faces of N-acetylaspartate activator, substrate, and inhibitor of human aspartoacylase (2017), J. Phys. Chem. B, 121, 9389-9397 .
[George Priya Doss 2017] George Priya Doss, C.; Zayed, H. Comparative computational assessment of the pathogenicity of mutations in the aspartoacylase enzyme (2017), Metab. Brain Dis., 32, 2105-2118 .
[Kots 2018] Kots, E.; Khrenova, M.; Lushchekina, S.; Nemukhin, A. Mechanisms of the aspartoacylase catalytic activity regulation according to the computer modeling results (2018), Moscow Univ. Chem. Bull., 73, 152-154 .
[Kots 2019b] Kots, E.; Khrenova, M.; Nemukhin, A.; Varfolomeev, S. Aspartoacylase A central nervous system enzyme. Structure, catalytic activity and regulation mechanisms (2019), Russ. Chem. Rev., 88, 1-26 .